Type: synthetic organic

Targets:
1. A1 receptor [ADORA1] (antagonist, selective; pKi 7.1; human; PMID 16250647)
2. A2A receptor [ADORA2A] (antagonist, selective; pKi 8.2; human; PMID 16250647)
3. A2B receptor [ADORA2B] (antagonist, selective; pKi 6.5; human; PMID 16250647)
4. A3 receptor [ADORA3] (antagonist, selective; pKi 6.0; human; PMID 16250647)

Ligand: ST-1535